A drug

Properties
  Formula: C15H11NO3
  Exact mass: 253.0739
  Mol weight: 253.25

Efficacy
  Antineoplastic (adjunct)

Name of this drug: Cridanimod (INN)
KEGG drug D10507

Classification
  Anatomical Therapeutic Chemical (ATC) classification > L ANTINEOPLASTIC AND IMMUNOMODULATING AGENTS > L03 IMMUNOSTIMULANTS > L03A IMMUNOSTIMULANTS > L03AX Other immunostimulants > L03AX18 Cridanimod

Comment
  ATC code: L03AX18

Cross-references
  CAS: 38609-97-1
  PubChem: 172232600
  PDB-CCD: 1K5[PDBj]
